Relations of Homo sapiens ACTR2 in PhosphoSitePlus, through Pathway Commons

ACTR2 has its phosphorylation controlled by MAP3K14 [PMID 21097841, 25601402, 27872092, 33755220]; PLK4 [PMID 21097841, 25601402, 27872092, 33755220].